IFN activation of the JAK-STAT signaling pathway
Stochastic dynamics of Type-I interferon responses. Benjamin D. Maier, et al. PLoS Comput Biol. 2022 Oct;18(10):e1010623. PMC9629604, F1

Free IFN binds to the IFNAR subunits 1 and 2 to form an active complex. After IFNAR activation the signal is transduced inside the cytoplasm; here STAT1 and STAT2 are phosphorylated. Phosphorylated forms of STAT1 and STAT2 form a heterodimer (dimerSTAT). dimerSTAT interacts with IRF9 to form ISGF3 (a trimolecular complex). ISGF3 translocates to the nucleus. In the nucleus, ISGF3 binds to free transcription factor binding sites (ISRE), inducing transcriptional activity leading to production of more IRF9 as a positive feedback and SOCS as a negative feedback given by the SOCS1 degradation of active receptors. ISGF3 induces the expression of around 350 different ISGs, including MxA and IFIT1. Additionally, there is a constitutive formation of STAT2-IRF9 heterodimers, that stimulate the expression of interferon-induced genes (ISGs) without a signaling requirement (basal expression). The model consists of 42 species in two compartments and 62 kinetic reactions and is fully described in the methods section. In the figure, boxes represent the chemical species, empty symbols represent degradation processes, arrows represent the reactions described in Section B.1 in , initial conditions and parameters are given in Tables , and , respectively. The pathway diagram was created with the Newt Editor [, ] following the Systems Biology Graphical Notation (SBGN) [].

Candidate Homo sapiens genes, from OCR of the figure and alias matching: STAT1, AR, STAT2, IFNG, KL
